Aqueous Cichorium intybus L. seed extract may protect against acute palmitate-induced impairment in cultured human umbilical vein endothelial cells by adjusting the Akt/eNOS pathway, ROS: NO ratio and ET-1 concentration
Aqueous Cichorium intybus L. seed extract may protect against acute palmitate-induced impairment in cultured human umbilical vein endothelial cells by adjusting the Akt/eNOS pathway, ROS: NO ratio and ET-1 concentration. Raziyeh Abdolahipour, et al. J Diabetes Metab Disord. 2020 Dec;19(2):1045-1059. PMC7843711, F7

Summary of PA and CSE action on insulin signal transduction pathway and endothelial dysfunction. The insulin signaling cascade is comprised of the PI3K-Akt pathway (metabolic arm) and the Sch-MAPK pathway (mitogenic arm). When insulin binds to INSR, a conformational change and autophosphorylation of the receptor lead to the recruitment and phosphorylation of receptor substrates such as IRS and Shc proteins. Shc activates the MAPK/ERK/ET-1 pathway, which leads to the secretion of ET-1 and adhesion molecule expression in vascular endothelium, promotion of growth and differentiation, and hormone production leading to the promotion of inflammation and atherogenesis (these are collectively known as the mitogenic, pro-inflammatory effects). In the PI3-kinase arm, tyrosine phosphorylation of IRS proteins, allows them to bind to PI3K. PI3K activates phosphoinositide-dependent kinase (PDK) which promotes the phosphorylation of Akt (p-Akt) at Thr308 and Ser473. Activated Akt phosphorylates eNOS which regulates NO production and vasodilatation in vascular endothelium. Akt also plays a role in the control of glucose transport, lipid synthesis, gluconeogenesis, glycogen synthesis, cell cycle, and survival (these effects are broadly described as “anti-inflammatory effects”). In the PA-treated cells, the pro-inflammatory effects overtake the anti-inflammatory pathway whereas in the presence of CSE this imbalance is prevented. When CSE is added to the culture medium, its components dissolve and segregate. A portion of phytochemicals may enter the cell cytoplasm. Inside or out, CSE components neutralize ROS as much as possible. The preferential increase in NO production occurs via augmentation of the phosphorylation of Akt and eNOS proteins due to activation of PI3K/NO pathway, and attenuated production of ET-1 is achieved via the prevention of MAPK/ET-1 pathway. Akt (Protein kinase B); AMPK: 5′ Adenosine Monophosphate-Activated Protein Kinase; CSE: Chicory Seed Extract (aqueous); eNOS: Endothelial Nitric Oxide Synthase; ERK1/2: Extracellular Regulated Kinase-1 and -2; ET-1: Endothelin-1; INSR: Insulin Receptor; IRS-1: Insulin Receptor Substrate 1; MAPK: Mitogen-Activated Protein Kinase; NO: Nitric Oxide; PA, an abbreviation for palmitate-BSA; PDK1: Phosphoinositide-Dependent Kinase 1; PI3K: Phosphatidylinositol 3-Kinase; PKA: Protein Kinase A (cAMP-Dependent Protein Kinase); ROS: Reactive Oxygen Species; Shc: Src-Homology-2-Containing Proteins
